IFNA21: pathway-derived functional interactions
Reactome functional interaction network. Organism: Homo sapiens.

IFNA21 acts on [activation, catalysis, inhibition, same complex, shared input] IFNAR2, JAK1, STAT2.
IFNA21 acts on [catalysis, inhibition, same complex, shared input] IFNAR1, TYK2.
IFNA21 acts on and is acted on by [catalysis, shared input] IFNA1, IFNA10, IFNA14, IFNA16, IFNA17, IFNA2, IFNA4, IFNA5, IFNA6, IFNA7, IFNA8, IFNB1.
IFNA21 acts on and is inhibited (-) by [catalysis, inhibition, same complex, shared input] STAT1.
IFNA21 is acted on by [catalysis] PTPN1.
IFNA21 is functionally linked, without direction, to [catalysis, inhibition] PTPN11, PTPN6.
IFNA21 is functionally linked, without direction, to [same complex, same reaction, shared input] SOCS1, SOCS3.
IFNA21 is functionally linked, without direction, to [same reaction] FOS, JUN, NFATC1, NFATC2, NFATC3.
IFNA21 is inhibited by (-) [inhibition] RPS27A, UBA52, UBB, UBC.